Candidate Homo sapiens genes, from OCR of the figure and alias matching: BLM, IGF1, MMP9

Caption: Summary of the effects of GHK on pulmonary fibrosis. GHK exerts anti-fibrotic effects through the IGF-1 and TGFβ1/Smad2/3 signaling pathway and attenuates collagen deposition, the inflammatory response and EMT.
Paper: GHK Peptide Inhibits Bleomycin-Induced Pulmonary Fibrosis in Mice by Suppressing TGFβ1/Smad-Mediated Epithelial-to-Mesenchymal Transition. Xiao-Ming Zhou, et al. Front Pharmacol. 2017;8:904. PMC5733019, F8
Pathway figure: GHK on pulmonary fibrosis
